lncRNA IL-17RA-1 Attenuates LPS-Induced Sepsis via miR-7847-3p/PRKCG-Mediated MAPK Signaling Pathway
lncRNA IL-17RA-1 Attenuates LPS-Induced Sepsis via miR-7847-3p/PRKCG-Mediated MAPK Signaling Pathway. Yuanxiu Gan, et al. Mediators Inflamm. 2022;2022:9923204. PMC9584741, F4

ceRNA network diagram. Triangle represents lncRNA, diamond represents miRNA, and circle represents mRNA.

Text mining of the figure suggests these Homo sapiens genes: LPO, PRKCG, GATD3, FKBP10, CAMK2A, MUC20, NOVA2, AGXT2, KY, ABCC9, CRB2, GABRA4, TC2N, RYR2, PDGFRA, C1orf167, TSHZ2, KLF14, FLT4, RASGRP3
